A biochemical reaction

Equation
Geranyl diphosphate <=> Terpinolene + Diphosphate

Compounds
- Diphosphate (C00013, H4P2O7)
- Geranyl diphosphate (C00341, C10H20O7P2)
- Terpinolene (C06075, C10H16)

Substrate-product pairs
- Geranyl diphosphate / Terpinolene (RC02777)

The reaction described above: geranyl-diphosphate diphosphate-lyase (cyclizing, terpinolene-forming)
KEGG reaction R02010

Enzymes
- terpinolene synthase (EC 4.2.3.113)

Comment
- multi-step reaction

Cross-references
- RHEA: 25503

References
- Bohlmann J et al. cDNA cloning, characterization, and functional expression of four new monoterpene synthase members of the Tpsd gene family from grand fir (Abies grandis). Arch Biochem Biophys 368:232-43 (1999) PMID:10441373
